PDIA3, protein disulfide isomerase family A, member 3 (Homo sapiens)
============================================================

Lipid-related gene in the LIPID MAPS Proteome Database (LMP002387). Gene ID 2923. UniProt P30101.

Synonyms: ER60; ERp57; ERp60; ERp61; GRP57; GRP58; HEL-S-269; HEL-S-93n; HsT17083; P58; PI-PLC
Map Location: 15q15
EC Number: 5.3.4.1
Summary: This gene encodes a protein of the endoplasmic reticulum that interacts with lectin chaperones calreticulin and calnexin to modulate folding of newly synthesized glycoproteins. The protein was once thought to be a phospholipase; however, it has been demonstrated that the protein actually has protein disulfide isomerase activity. It is thought that complexes of lectins and this protein mediate protein folding by promoting formation of disulfide bonds in their glycoprotein substrates. [provided by RefSeq, Jul 2008]
Catalytic Activity: Catalyzes the rearrangement of -S-S- bonds in proteins.
Similarity: Belongs to the protein disulfide isomerase family.
Similarity: Contains 2 thioredoxin domains. {ECO
Subcellular Location: Endoplasmic reticulum. Endoplasmic reticulum lumen . Melanosome. Note=Identified by mass spectrometry in melanosome fractions from stage I to stage IV.
Subunit: Subunit of the TAP complex, also known as the peptide loading complex (PLC). Can form disulfide-linked heterodimers with TAPBP. Interacts with ERP27 and CANX. Interacts with SERPINA2 and with the S and Z variants of SERPINA1. {ECO
Tissue Specificity: Detected in the flagellum and head region of spermatozoa (at protein level).
KEGG pathways: Antigen processing and presentation; Protein processing in endoplasmic reticulum
Reactome pathways: Antigen Presentation: Folding, assembly and peptide loading of class I MHC; ER-Phagosome pathway
GO function: cysteine-type endopeptidase activity (TAS); phospholipase C activity (TAS); poly(A) RNA binding (IDA); protein disulfide isomerase activity (IBA)
GO process: antigen processing and presentation of exogenous peptide antigen via MHC class I (TAS); antigen processing and presentation of exogenous peptide antigen via MHC class I, TAP-dependent (TAS); antigen processing and presentation of peptide antigen via MHC class I (TAS); cell redox homeostasis (IEA); cellular protein metabolic process (TAS); positive regulation of extrinsic apoptotic signaling pathway (IEA); post-translational protein modification (TAS); protein folding (IBA); protein import into nucleus (TAS); protein N-linked glycosylation via asparagine (TAS); protein retention in ER lumen (TAS); proteolysis (TAS); response to endoplasmic reticulum stress (IBA); signal transduction (TAS)
GO component: cell surface (IDA); endoplasmic reticulum (IDA); endoplasmic reticulum lumen (TAS); extracellular vesicular exosome (IDA); focal adhesion (IDA); nucleus (IDA)
Domains: Disulphide_isomerase; Protein disulphide isomerase; Thioredoxin, conserved site; Thioredoxin-like fold; Thioredoxin_domain